SPIKE map: TLR Signaling (part 1 of 2)

Organism: Homo sapiens

Toll-like receptors (TLRs) are important sensors of foreign microbial components as well as products of damaged or inflamed self tissues. Upon sensing these molecules, TLRs initiate a series of downstream signaling events that drive cellular responses including the production of cytokines, chemokines, and other inflammatory mediators. This outcome results from the intracellular assembly of protein complexes that drive phosphorylation and other signaling cascades ultimately leading to chromatin remodeling and transcription factor activation. In addition to driving inflammatory responses, TLRs also regulate cell proliferation and survival which serves to expand useful immune cells and integrate inflammatory responses and tissue repair processes. In this context, central TLR signaling molecules, such as the mitogen-activated protein kinases (MAPK) and phosphoinositide 3-kinase (PI3K), play key roles. In addition, four major groups of transcription factors which are targets of TLR activation also control cell fate (IRF3 CREB, AP-1, and NFkB.

Compartments: SPIKE_cell

Species
- Active_JUN: GeneID 3725
- Active_STAT1: GeneID 6772
- Active_ELK1: GeneID 2002
- Active_STAT2: GeneID 6773
- Active_TLR9: GeneID 54106
- Active_BIRC3: GeneID 330
- Active_TYK2: GeneID 7297
- Active_JUNB: GeneID 3726
- Active_MAP2K4: GeneID 6416
- Active_MYD88: GeneID 4615
- Active_CCL5: GeneID 6352
- Active_CCL4: GeneID 6351
- Active_CCL8: GeneID 6355
- Active_RIPK1: GeneID 8737
- Active_ATF2: GeneID 1386
- Active_MAP3K5: GeneID 4217
- Active_ISG15: GeneID 9636
- Active_IER3: GeneID 8870
- Active_RPS6KA5: GeneID 9252
- Active_PTGS2: GeneID 5743
- Active_MAP3K4: GeneID 4216
- Active_IKBKB: GeneID 3551
- Active_CREB1: GeneID 1385
- Active_MAP3K7: GeneID 6885
- Active_MAP3K8: GeneID 1326
- Active_JAK1: GeneID 3716
- Active_JAK2: GeneID 3717
- Active_OAS1: GeneID 4938
- Active_OAS2: GeneID 4939
- Active_MX2: GeneID 4600
- Active_IKBKE: GeneID 9641
- Active_NFKB2: GeneID 4791
- Active_NFKB1: GeneID 4790
- Active_CSF2: GeneID 1437
- Active_IFIH1: GeneID 64135
- Active_TLR5: GeneID 7100
- Active_TIRAP: GeneID 114609
- Active_SOCS1: GeneID 8651
- Active_EIF2AK2: GeneID 5610
- Active_TRAF6: GeneID 7189
- Active_CSF3: GeneID 1440
- Active_MAP3K14: GeneID 9020
- Active_SOCS3: GeneID 9021
- Active_ADAR: GeneID 103
- Active_CFB: GeneID 629
- Active_DDX58: GeneID 23586
- Active_OAS3: GeneID 4940
- Active_CXCR3: GeneID 2833
- Active_BCL2: GeneID 596
- Active_KPNA2: GeneID 3838
- Active_IRGM: GeneID 345611
- Active_TLR7: GeneID 51284
- Active_TLR8: GeneID 51311
- Active_CXCL10: GeneID 3627
- Active_CHUK: GeneID 1147
- Active_TICAM1: GeneID 148022
- Active_RIPK2: GeneID 8767
- Active_TNF: GeneID 7124
- Active_OASL: GeneID 8638
- Active_IDO1: GeneID 3620
- Active_MED14: GeneID 9282
- Active_ICAM1: GeneID 3383
- Active_IFIT1: GeneID 3434
- Active_SOCS2: GeneID 8835
- Active_IFIT2: GeneID 3433
- Active_FADD: GeneID 8772
- Active_CISH: GeneID 1154
- Active_IRAK4: GeneID 51135
- Active_MAP2K2: GeneID 5605
- Active_MAP2K3: GeneID 5606
- Active_NOS2: GeneID 4843
- Active_MAP2K1: GeneID 5604
- Active_CD83: GeneID 9308
- Active_IRF9: GeneID 10379
- Active_MAP2K6: GeneID 5608
- Active_CCR5: GeneID 1234
- Active_NMI: GeneID 9111
- Active_TNFAIP3: GeneID 7128
- Active_MAPK3: GeneID 5595
- Active_EIF3E: GeneID 3646
- Active_RPS6KA1: GeneID 6195
- Active_IRF3: GeneID 3661
- Active_TLR10: GeneID 81793
- Active_IL15: GeneID 3600
- Active_IFNG: GeneID 3458
- Active_IFNB1: GeneID 3456
- Active_TICAM2: GeneID 353376
- Active_IRF1: GeneID 3659
- Active_IRAK1: GeneID 3654
- Active_RNASEL: GeneID 6041
- Active_MAVS: GeneID 57506
- Active_TP53: GeneID 7157
- Active_TBK1: GeneID 29110
- Active_TLR3: GeneID 7098
- Active_TLR4: GeneID 7099
- Active_ATF3: GeneID 467
- Active_BCL10: GeneID 8915
- Active_ISG20: GeneID 3669
- Active_FOS: GeneID 2353
- Active_TLR2: GeneID 7097
- Active_IRF5: GeneID 3663
- Active_IRF7: GeneID 3665
- Active_RSAD2: GeneID 91543
- Active_IFNA4: GeneID 3441
- Active_IFNA6: GeneID 3443
- Active_IFNA2: GeneID 3440
- Active_IFNA14: GeneID 3448
- Active_IFNA5: GeneID 3442
- Active_IFNA1: GeneID 3439
- Active_TAB1: GeneID 10454
- Active_TAB2: GeneID 23118
- Active_TAB3: GeneID 257397
- Active_SOCS5: GeneID 9655
- Active_SOCS7: GeneID 30837
- Active_SOCS6: GeneID 9306
- Active_SOCS4: GeneID 122809
- Active_MAP3K9: GeneID 4293
- Active_MAP3K12: GeneID 7786
- Active_MAP3K10: GeneID 4294
- Active_MAP3K11: GeneID 4296
- Active_IRF2: GeneID 3660
- Active_IRF4: GeneID 3662
- Active_IRF8: GeneID 3394
- Active_IRF6: GeneID 3664
- Active_FOSB: GeneID 2354
- Active_FOSL1: GeneID 8061
- Active_FOSL2: GeneID 2355
- Active_MAPK11: GeneID 5600
- Active_MAPK12: GeneID 6300
- Active_MAPK13: GeneID 5603
- Active_MAPK14: GeneID 1432
- Active_MAPK1: GeneID 5594
- Active_MAPK4: GeneID 5596
- Active_MAPK6: GeneID 5597
- Active_MAPK7: GeneID 5598
- Active_NFKBIA: GeneID 4792
- Active_NFKBIB: GeneID 4793
- Active_NFKBIE: GeneID 4794
- Active_JUND: GeneID 3727
- Active_IRAK2: GeneID 3656
- Active_IRAK3: GeneID 11213
- Active_PAK7: GeneID 57144
- Active_PAK4: GeneID 10298
- Active_PAK1: GeneID 5058
- Active_PAK2: GeneID 5062
- Active_PAK6: GeneID 56924
- Active_PAK3: GeneID 5063
- Active_JAK3: GeneID 3718
- Active_MAPK8: GeneID 5599
- Active_MAPK9: GeneID 5601
- Active_MAPK10: GeneID 5602
- Viral DNA: symbol Viral_DNA; fixed
- Lipopolysaccharide: symbol LPS; fixed
- double-stranded RNA: symbol dsRNA; fixed
- Active_TLR1_TLR2: symbol Active_TLR1_TLR2
- Active_Nuclear factor kappa-B: symbol Active_NFkB
- Active_AP-1 JUN:FOS: symbol Active_AP_1_I; GeneID TAU:F-000013; GeneID TAU:F-000014
- Active_IFN-Stimulated gene factor 3: symbol Active_ISGF3; GeneID 10379; GeneID 6772; GeneID 6773
- Active_TLR2_TLR6: symbol Active_TLR2_TLR6
- Active_Type I IFN Receptor: symbol Active_IFNR___Type_I
- Active_AP-1 Subtype II: cJun:ATF2: symbol Active_AP_1_II; GeneID 1386; GeneID 3725
- Active_ubc13-uev1a: symbol Active_ubc13_uev1a
- Active_IKK complex: symbol Active_IKK; GeneID 3551; GeneID 1147
- Active_Type II IFN Receptor: symbol Active_IFNR___Type_II
- Active_STAT1-STAT2 heterodimer: symbol Active_STAT1_STAT2; GeneID 6772; GeneID 6773
- interferon (IFN)-A genes: symbol IFN_A; GeneID 3441; GeneID 3443; GeneID 3440; GeneID 3448; GeneID 3442; GeneID 3439
- TAK1/MAP3K7 interacting proteins: symbol Tabs; GeneID 10454; GeneID 23118; GeneID 257397
- Suppressor Of Cytokine Signaling: symbol SOCS; GeneID 9021; GeneID 8835; GeneID 8651; GeneID 1154; GeneID 9655; GeneID 30837; GeneID 9306; GeneID 122809
- mixed-lineage kinase: symbol MLKs; GeneID 4293; GeneID 7786; GeneID 4294; GeneID 4296
- 2', 5' oligoadenylate synthase family: symbol OAS; GeneID 4939; GeneID 8638; GeneID 4940; GeneID 4938
- MAP2K3/MAP2K6: symbol MKK3_6; GeneID 5606; GeneID 5608
- interferon regulatory factors: symbol IFN_regulatory_factors; GeneID 3660; GeneID 3659; GeneID 3662; GeneID 3394; GeneID 3661; GeneID 3665; GeneID 3663; GeneID 10379
- FOS: GeneID 2353; GeneID 2354; GeneID 8061; GeneID 2355
- p38 MAPK: symbol p38; GeneID 5600; GeneID 6300; GeneID 5603; GeneID 1432
- ERK - MAPKs: symbol ERK; GeneID 5594; GeneID 5595; GeneID 5596; GeneID 5597; GeneID 5598
- I-kappa-B: symbol IkB; GeneID 4792; GeneID 4793; GeneID 4794
- JUN: GeneID 3725; GeneID 3726; GeneID 3727
- interleukin-1 receptor-associated kinases: symbol IRAKs; GeneID 3656; GeneID 3654; GeneID 11213; GeneID 51135
- p21-activated kinases: symbol PAK; GeneID 57144; GeneID 10298; GeneID 5058; GeneID 5062; GeneID 56924; GeneID 5063
- Janus kinase: symbol JAK; GeneID 7297; GeneID 3716; GeneID 3717; GeneID 3718
- JNK1-3: symbol JNK; GeneID 5599; GeneID 5601; GeneID 5602
- NonActive_MAVS: GeneID 57506
- NonActive_MAP2K6: GeneID 5608
- NonActive_IKK complex: symbol NonActive_IKK; GeneID 3551; GeneID 1147
- NonActive_MAP2K4: GeneID 6416
- NonActive_CREB1: GeneID 1385
- NonActive_TLR3: GeneID 7098
- NonActive_TLR4: GeneID 7099
- NonActive_DDX58: GeneID 23586
- NonActive_STAT1: GeneID 6772
- NonActive_IRF7: GeneID 3665
- NonActive_TBK1: GeneID 29110
- NonActive_MYD88: GeneID 4615
- NonActive_CXCR3: GeneID 2833
- NonActive_RPS6KA5: GeneID 9252
- NonActive_BCL10: GeneID 8915
- NonActive_IRF5: GeneID 3663
- NonActive_MAP2K1: GeneID 5604
- NonActive_MAP2K2: GeneID 5605
- NonActive_IRAK1: GeneID 3654
- NonActive_JAK1: GeneID 3716
- NonActive_FADD: GeneID 8772
- NonActive_RIPK1: GeneID 8737
- NonActive_IKBKE: GeneID 9641
- NonActive_Type II IFN Receptor: symbol NonActive_IFNR___Type_II
- NonActive_IRF3: GeneID 3661
- NonActive_JAK2: GeneID 3717
- NonActive_TYK2: GeneID 7297
- NonActive_MAP3K14: GeneID 9020
- NonActive_NFKB1: GeneID 4790
- NonActive_MAP3K7: GeneID 6885
- NonActive_IFN-Stimulated gene factor 3: symbol NonActive_ISGF3; GeneID 10379; GeneID 6772; GeneID 6773
- NonActive_CCR5: GeneID 1234
- NonActive_IRF1: GeneID 3659
- NonActive_TICAM2: GeneID 353376
- NonActive_TIRAP: GeneID 114609
- NonActive_TICAM1: GeneID 148022
- NonActive_TRAF6: GeneID 7189
- NonActive_IRAK4: GeneID 51135
- NonActive_MAP3K8: GeneID 1326
- NonActive_TLR8: GeneID 51311
- NonActive_MAP2K3: GeneID 5606
- NonActive_MAPK11: GeneID 5600
- NonActive_MAPK12: GeneID 6300
- NonActive_MAPK13: GeneID 5603
- NonActive_MAPK14: GeneID 1432
- NonActive_RNASEL: GeneID 6041
- NonActive_RPS6KA1: GeneID 6195
- NonActive_STAT1-STAT2 heterodimer: symbol NonActive_STAT1_STAT2; GeneID 6772; GeneID 6773
- NonActive_Type I IFN Receptor: symbol NonActive_IFNR___Type_I
- NonActive_Nuclear factor kappa-B: symbol NonActive_NFkB
- NonActive_MAPK1: GeneID 5594
- NonActive_MAPK3: GeneID 5595
- NonActive_MAPK4: GeneID 5596
- NonActive_MAPK6: GeneID 5597
- NonActive_MAPK7: GeneID 5598
- NonActive_ATF2: GeneID 1386
- NonActive_ELK1: GeneID 2002
- NonActive_TAB1: GeneID 10454
- NonActive_TAB2: GeneID 23118
- NonActive_TAB3: GeneID 257397
- NonActive_TP53: GeneID 7157
- NonActive_JUN: GeneID 3725
- NonActive_MAPK8: GeneID 5599
- NonActive_MAPK9: GeneID 5601
- NonActive_MAPK10: GeneID 5602
- NonActive_IRAK2: GeneID 3656
- NonActive_IRAK3: GeneID 11213
- NonActive_JAK3: GeneID 3718
- mRNA_IFIT2: GeneID 3433
- mRNA_IFIT1: GeneID 3434
- mRNA_CSF2: GeneID 1437
- mRNA_CFB: GeneID 629
- mRNA_ADAR: GeneID 103
- mRNA_EIF2AK2: GeneID 5610
- mRNA_MX2: GeneID 4600
- mRNA_ISG20: GeneID 3669
- mRNA_ATF3: GeneID 467
- mRNA_RSAD2: GeneID 91543
- mRNA_SOCS1: GeneID 8651
- mRNA_IDO1: GeneID 3620
- mRNA_NOS2: GeneID 4843
- mRNA_BIRC3: GeneID 330
- mRNA_TLR2: GeneID 7097
- mRNA_ICAM1: GeneID 3383
- mRNA_NFKB1: GeneID 4790
- mRNA_NFKB2: GeneID 4791
- mRNA_CXCL10: GeneID 3627
- mRNA_IRGM: GeneID 345611
- mRNA_IFNB1: GeneID 3456
- mRNA_IL15: GeneID 3600
- mRNA_BCL2: GeneID 596
- mRNA_TNF: GeneID 7124
- mRNA_CD83: GeneID 9308
- mRNA_IER3: GeneID 8870
- mRNA_ISG15: GeneID 9636
- mRNA_IRF7: GeneID 3665
- mRNA_CCL5: GeneID 6352
- mRNA_TNFAIP3: GeneID 7128
- mRNA_PTGS2: GeneID 5743
- mRNA_CSF3: GeneID 1440
- mRNA_OAS2: GeneID 4939
- mRNA_OASL: GeneID 8638
- mRNA_OAS3: GeneID 4940
- mRNA_OAS1: GeneID 4938
- mRNA_IFNA4: GeneID 3441
- mRNA_IFNA6: GeneID 3443
- mRNA_IFNA2: GeneID 3440
- mRNA_IFNA14: GeneID 3448
- mRNA_IFNA5: GeneID 3442
- mRNA_IFNA1: GeneID 3439

Reactions
1. _containment: (nothing) => Active_TLR1_TLR2
2. Nuclear factor kappa-B_containment: (nothing) => Active_Nuclear factor kappa-B
3. AP-1 JUN:FOS_containment: (nothing) => Active_AP-1 JUN:FOS
4. IFN-Stimulated gene factor 3_containment: Active_IRF9 + Active_STAT1 + Active_STAT2 <=> Active_IFN-Stimulated gene factor 3
5. _containment: (nothing) => Active_TLR2_TLR6
6. Type I IFN Receptor_containment: (nothing) => Active_Type I IFN Receptor
7. AP-1 Subtype II: cJun:ATF2_containment: Active_ATF2 + Active_JUN <=> Active_AP-1 Subtype II: cJun:ATF2
8. ubc13-uev1a_containment: (nothing) => Active_ubc13-uev1a
9. IKK complex_containment: Active_IKBKB + Active_CHUK <=> Active_IKK complex
10. Type II IFN Receptor_containment: (nothing) => Active_Type II IFN Receptor
11. STAT1-STAT2 heterodimer_containment: Active_STAT1 + Active_STAT2 <=> Active_STAT1-STAT2 heterodimer
12. Regulation_of_dsRNA_on_MAVS_using_Physical Interaction (conformational transition): NonActive_MAVS => Active_MAVS
   catalyst: double-stranded RNA
13. Regulation_of_Viral DNA_on_MAVS_using_Physical Interaction (conformational transition): NonActive_MAVS => Active_MAVS
   catalyst: Viral DNA
14. Regulation_of_MAP3K4_on_MAP2K6_using_Phosphorylation (phosphorylation): NonActive_MAP2K6 => Active_MAP2K6
   catalyst: Active_MAP3K4
15. Regulation_of_MAP3K7_on_IKK_using_Phosphorylation (phosphorylation): NonActive_IKK complex => Active_IKK complex
   catalyst: Active_MAP3K7
16. Regulation_of_MAP3K4_on_MAP2K4_using_Phosphorylation (phosphorylation): NonActive_MAP2K4 => Active_MAP2K4
   catalyst: Active_MAP3K4
17. Regulation_of_RPS6KA1_on_CREB1_using_Phosphorylation (phosphorylation): NonActive_CREB1 => Active_CREB1
   catalyst: Active_RPS6KA1
18. Regulation_of_dsRNA_on_TLR3_using_Physical Interaction (conformational transition): NonActive_TLR3 => Active_TLR3
   catalyst: double-stranded RNA
19. Regulation_of_LPS_on_TLR4_using_Physical Interaction (conformational transition): NonActive_TLR4 => Active_TLR4
   catalyst: Lipopolysaccharide
20. Regulation_of_dsRNA_on_DDX58_using_Physical Interaction (conformational transition): NonActive_DDX58 => Active_DDX58
   catalyst: double-stranded RNA
21. Regulation_of_Viral DNA_on_DDX58_using_Physical Interaction (conformational transition): NonActive_DDX58 => Active_DDX58
   catalyst: Viral DNA
22. Regulation_of_NMI_on_STAT1_using_Physical Interaction (conformational transition): NonActive_STAT1 => Active_STAT1
   catalyst: Active_NMI
23. Regulation_of_TBK1_on_IRF7_using_Phosphorylation (phosphorylation): NonActive_IRF7 => Active_IRF7
   catalyst: Active_TBK1
24. Regulation_of_MAVS_on_TBK1_using_Physical Interaction (conformational transition): NonActive_TBK1 => Active_TBK1
   catalyst: Active_MAVS
25. Regulation_of_TIRAP_on_MYD88_using_Physical Interaction (conformational transition): NonActive_MYD88 => Active_MYD88
   catalyst: Active_TIRAP
26. Regulation_of_CXCL10_on_CXCR3_using_Physical Interaction (conformational transition): NonActive_CXCR3 => Active_CXCR3
   catalyst: Active_CXCL10
27. Regulation_of_TLR5_on_MYD88_using_Physical Interaction (conformational transition): NonActive_MYD88 => Active_MYD88
   catalyst: Active_TLR5
28. Regulation_of_MAPK3_on_RPS6KA5_using_Phosphorylation (phosphorylation): NonActive_RPS6KA5 => Active_RPS6KA5
   catalyst: Active_MAPK3
29. Regulation_of_RIPK2_on_BCL10_using_Phosphorylation (phosphorylation): NonActive_BCL10 => Active_BCL10
   catalyst: Active_RIPK2
30. Regulation_of_TRAF6_on_IRF5_using_Ubiquitination (ubiquitination): NonActive_IRF5 => Active_IRF5
   catalyst: Active_TRAF6
31. Regulation_of_MAP3K8_on_MAP2K1_using_Phosphorylation (phosphorylation): NonActive_MAP2K1 => Active_MAP2K1
   catalyst: Active_MAP3K8
32. Regulation_of_MAP3K8_on_MAP2K2_using_Phosphorylation (phosphorylation): NonActive_MAP2K2 => Active_MAP2K2
   catalyst: Active_MAP3K8
33. Regulation_of_IRAK4_on_IRAK1_using_Phosphorylation (phosphorylation): NonActive_IRAK1 => Active_IRAK1
   catalyst: Active_IRAK4
34. Regulation_of_IRAK1_on_IRAK1_using_Phosphorylation (phosphorylation): NonActive_IRAK1 => Active_IRAK1
   catalyst: Active_IRAK1
35. Regulation_of_ISG15_on_JAK1_using_Ubiquitination (ubiquitination): NonActive_JAK1 => Active_JAK1
   catalyst: Active_ISG15
36. Regulation_of_IFIH1_on_MAVS_using_Physical Interaction (conformational transition): NonActive_MAVS => Active_MAVS
   catalyst: Active_IFIH1
37. Regulation_of_RIPK1_on_IKK_using_Physical Interaction (conformational transition): NonActive_IKK complex => Active_IKK complex
   catalyst: Active_RIPK1
38. Regulation_of_RIPK1_on_FADD_using_Physical Interaction (conformational transition): NonActive_FADD => Active_FADD
   catalyst: Active_RIPK1
39. Regulation_of_TICAM1_on_RIPK1_using_Physical Interaction (conformational transition): NonActive_RIPK1 => Active_RIPK1
   catalyst: Active_TICAM1
40. Regulation_of_TICAM1_on_TBK1_using_Physical Interaction (conformational transition): NonActive_TBK1 => Active_TBK1
   catalyst: Active_TICAM1
41. Regulation_of_TICAM1_on_IKBKE_using_Physical Interaction (conformational transition): NonActive_IKBKE => Active_IKBKE
   catalyst: Active_TICAM1
42. Regulation_of_IFNG_on_IFNR - Type II_using_Physical Interaction (conformational transition): NonActive_Type II IFN Receptor => Active_Type II IFN Receptor
   catalyst: Active_IFNG
43. Regulation_of_IFNR - Type I_on_JAK1_using_Physical Interaction (conformational transition): NonActive_JAK1 => Active_JAK1
   catalyst: Active_Type I IFN Receptor
44. Regulation_of_IFNR - Type II_on_JAK1_using_Physical Interaction (conformational transition): NonActive_JAK1 => Active_JAK1
   catalyst: Active_Type II IFN Receptor
45. Regulation_of_DDX58_on_MAVS_using_Physical Interaction (conformational transition): NonActive_MAVS => Active_MAVS
   catalyst: Active_DDX58
46. Regulation_of_TBK1_on_IRF3_using_Phosphorylation (phosphorylation): NonActive_IRF3 => Active_IRF3
   catalyst: Active_TBK1
47. Regulation_of_IKBKE_on_IRF3_using_N/A: NonActive_IRF3 => Active_IRF3
   catalyst: Active_IKBKE
48. Regulation_of_IFNR - Type II_on_JAK2_using_Physical Interaction (conformational transition): NonActive_JAK2 => Active_JAK2
   catalyst: Active_Type II IFN Receptor
49. Regulation_of_IFNR - Type I_on_TYK2_using_Physical Interaction (conformational transition): NonActive_TYK2 => Active_TYK2
   catalyst: Active_Type I IFN Receptor
50. Regulation_of_IKBKE_on_IRF7_using_Phosphorylation (phosphorylation): NonActive_IRF7 => Active_IRF7
   catalyst: Active_IKBKE
51. Regulation_of_RPS6KA5_on_CREB1_using_Phosphorylation (phosphorylation): NonActive_CREB1 => Active_CREB1
   catalyst: Active_RPS6KA5
52. Regulation_of_TLR9_on_MYD88_using_N/A: NonActive_MYD88 => Active_MYD88
   catalyst: Active_TLR9
53. Regulation_of_MAP3K8_on_MAP3K14_using_Phosphorylation (phosphorylation): NonActive_MAP3K14 => Active_MAP3K14
   catalyst: Active_MAP3K8
54. Regulation_of_MAP3K8_on_MAP2K4_using_Phosphorylation (phosphorylation): NonActive_MAP2K4 => Active_MAP2K4
   catalyst: Active_MAP3K8
55. Regulation_of_IKBKB_on_NFKB1_using_Phosphorylation (phosphorylation): NonActive_NFKB1 => Active_NFKB1
   inhibitor: Active_IKBKB
56. Regulation_of_BCL10_on_IKK_using_Other: NonActive_IKK complex => Active_IKK complex
   catalyst: Active_BCL10
57. Regulation_of_MAP3K7_on_MAP3K7_using_Phosphorylation (phosphorylation): NonActive_MAP3K7 => Active_MAP3K7
   catalyst: Active_MAP3K7
58. Regulation_of_MAP3K14_on_IKK_using_Phosphorylation (phosphorylation): NonActive_IKK complex => Active_IKK complex
   catalyst: Active_MAP3K14
59. Regulation_of_TNFAIP3_on_IKK_using_Physical Interaction (conformational transition): NonActive_IKK complex => Active_IKK complex
   inhibitor: Active_TNFAIP3
60. Regulation_of_MED14_on_ISGF3_using_Physical Interaction (conformational transition): NonActive_IFN-Stimulated gene factor 3 => Active_IFN-Stimulated gene factor 3
   catalyst: Active_MED14
61. Regulation_of_CCL5_on_CCR5_using_Physical Interaction (conformational transition): NonActive_CCR5 => Active_CCR5
   catalyst: Active_CCL5
62. Regulation_of_KPNA2_on_IRF1_using_Physical Interaction (conformational transition): NonActive_IRF1 => Active_IRF1
   catalyst: Active_KPNA2
63. Regulation_of_TLR7_on_MYD88_using_N/A: NonActive_MYD88 => Active_MYD88
   catalyst: Active_TLR7
64. Regulation_of_CCL8_on_CCR5_using_Physical Interaction (conformational transition): NonActive_CCR5 => Active_CCR5
   catalyst: Active_CCL8
65. Regulation_of_CCL4_on_CCR5_using_Physical Interaction (conformational transition): NonActive_CCR5 => Active_CCR5
   catalyst: Active_CCL4
66. Regulation_of_IRAK1_on_IRF7_using_Phosphorylation (phosphorylation): NonActive_IRF7 => Active_IRF7
   catalyst: Active_IRAK1
67. Regulation_of_TLR2_on_TICAM2_using_Physical Interaction (conformational transition): NonActive_TICAM2 => Active_TICAM2
   catalyst: Active_TLR2
68. Regulation_of_MAVS_on_IKK_using_Physical Interaction (conformational transition): NonActive_IKK complex => Active_IKK complex
   catalyst: Active_MAVS
69. Regulation_of_TICAM2_on_MYD88_using_Physical Interaction (conformational transition): NonActive_MYD88 => Active_MYD88
   catalyst: Active_TICAM2
70. Regulation_of_TLR4_on_TIRAP_using_Physical Interaction (conformational transition): NonActive_TIRAP => Active_TIRAP
   catalyst: Active_TLR4
71. Regulation_of_TLR1:TLR2_on_TIRAP_using_Physical Interaction (conformational transition): NonActive_TIRAP => Active_TIRAP
   catalyst: Active_TLR1_TLR2
72. Regulation_of_TLR4_on_TICAM2_using_Physical Interaction (conformational transition): NonActive_TICAM2 => Active_TICAM2
   catalyst: Active_TLR4
73. Regulation_of_TICAM2_on_TICAM1_using_Physical Interaction (conformational transition): NonActive_TICAM1 => Active_TICAM1
   catalyst: Active_TICAM2
74. Regulation_of_TLR2:TLR6_on_TIRAP_using_Glycosylation: NonActive_TIRAP => Active_TIRAP
   catalyst: Active_TLR2_TLR6
75. Regulation_of_TRAF6_on_MAP3K7_using_Ubiquitination (ubiquitination): NonActive_MAP3K7 => Active_MAP3K7
   catalyst: Active_TRAF6
76. Regulation_of_TICAM1_on_TRAF6_using_Physical Interaction (conformational transition): NonActive_TRAF6 => Active_TRAF6
   catalyst: Active_TICAM1
77. Regulation_of_TLR3_on_TICAM1_using_Physical Interaction (conformational transition): NonActive_TICAM1 => Active_TICAM1
   catalyst: Active_TLR3
78. Regulation_of_MYD88_on_IRAK4_using_Physical Interaction (conformational transition): NonActive_IRAK4 => Active_IRAK4
   catalyst: Active_MYD88
79. Regulation_of_NFKB1_on_MAP3K8_using_Physical Interaction (conformational transition): NonActive_MAP3K8 => Active_MAP3K8
   inhibitor: Active_NFKB1
80. Regulation_of_TLR10_on_MYD88_using_Physical Interaction (conformational transition): NonActive_MYD88 => Active_MYD88
   catalyst: Active_TLR10
81. Regulation_of_dsRNA_on_TLR8_using_Physical Interaction (conformational transition): NonActive_TLR8 => Active_TLR8
   catalyst: double-stranded RNA
82. Regulation_of_TLR8_on_MYD88_using_Physical Interaction (conformational transition): NonActive_MYD88 => Active_MYD88
   catalyst: Active_TLR8
83. Regulation_of_MAP3K5_on_MAP2K3_using_Phosphorylation (phosphorylation): NonActive_MAP2K3 => Active_MAP2K3
   catalyst: Active_MAP3K5
84. Regulation_of_MAP3K5_on_MAP2K6_using_Phosphorylation (phosphorylation): NonActive_MAP2K6 => Active_MAP2K6
   catalyst: Active_MAP3K5
85. Regulation_of_MAP2K3_on_MAPK11_using_Phosphorylation (phosphorylation): NonActive_MAPK11 => Active_MAPK11
   catalyst: Active_MAP2K3
86. Regulation_of_MAP2K3_on_MAPK12_using_Phosphorylation (phosphorylation): NonActive_MAPK12 => Active_MAPK12
   catalyst: Active_MAP2K3
87. Regulation_of_MAP2K3_on_MAPK13_using_Phosphorylation (phosphorylation): NonActive_MAPK13 => Active_MAPK13
   catalyst: Active_MAP2K3
88. Regulation_of_MAP2K3_on_MAPK14_using_Phosphorylation (phosphorylation): NonActive_MAPK14 => Active_MAPK14
   catalyst: Active_MAP2K3
89. Regulation_of_MAP2K4_on_MAPK11_using_Phosphorylation (phosphorylation): NonActive_MAPK11 => Active_MAPK11
   catalyst: Active_MAP2K4
90. Regulation_of_MAP2K4_on_MAPK12_using_Phosphorylation (phosphorylation): NonActive_MAPK12 => Active_MAPK12
   catalyst: Active_MAP2K4
91. Regulation_of_MAP2K4_on_MAPK13_using_Phosphorylation (phosphorylation): NonActive_MAPK13 => Active_MAPK13
   catalyst: Active_MAP2K4
92. Regulation_of_MAP2K4_on_MAPK14_using_Phosphorylation (phosphorylation): NonActive_MAPK14 => Active_MAPK14
   catalyst: Active_MAP2K4
93. Regulation_of_MAP2K6_on_MAPK11_using_Phosphorylation (phosphorylation): NonActive_MAPK11 => Active_MAPK11
   catalyst: Active_MAP2K6
94. Regulation_of_MAP2K6_on_MAPK12_using_Phosphorylation (phosphorylation): NonActive_MAPK12 => Active_MAPK12
   catalyst: Active_MAP2K6
95. Regulation_of_MAP2K6_on_MAPK13_using_Phosphorylation (phosphorylation): NonActive_MAPK13 => Active_MAPK13
   catalyst: Active_MAP2K6
96. Regulation_of_MAP2K6_on_MAPK14_using_Phosphorylation (phosphorylation): NonActive_MAPK14 => Active_MAPK14
   catalyst: Active_MAP2K6
97. Regulation_of_OAS2_on_RNASEL_using_Other: NonActive_RNASEL => Active_RNASEL
   catalyst: Active_OAS2
98. Regulation_of_OASL_on_RNASEL_using_Other: NonActive_RNASEL => Active_RNASEL
   catalyst: Active_OASL
99. Regulation_of_OAS3_on_RNASEL_using_Other: NonActive_RNASEL => Active_RNASEL
   catalyst: Active_OAS3
100. Regulation_of_OAS1_on_RNASEL_using_Other: NonActive_RNASEL => Active_RNASEL
   catalyst: Active_OAS1
101. Regulation_of_MAP3K7_on_MAP2K3_using_Phosphorylation (phosphorylation): NonActive_MAP2K3 => Active_MAP2K3
   catalyst: Active_MAP3K7
102. Regulation_of_MAP3K7_on_MAP2K6_using_Phosphorylation (phosphorylation): NonActive_MAP2K6 => Active_MAP2K6
   catalyst: Active_MAP3K7
103. Regulation_of_MAPK1_on_RPS6KA1_using_Phosphorylation (phosphorylation): NonActive_RPS6KA1 => Active_RPS6KA1
   catalyst: Active_MAPK1
104. Regulation_of_MAPK3_on_RPS6KA1_using_Phosphorylation (phosphorylation): NonActive_RPS6KA1 => Active_RPS6KA1
   catalyst: Active_MAPK3
105. Regulation_of_MAPK4_on_RPS6KA1_using_Phosphorylation (phosphorylation): NonActive_RPS6KA1 => Active_RPS6KA1
   catalyst: Active_MAPK4